EC 1.14.19.78: decanoyl-[acyl-carrier protein] acetylenase

Reaction catalysed:
- decanoyl-[ACP] + 4 reduced [2Fe-2S]-[ferredoxin] + 2 O2 + 4 H(+) = dec-9-ynoyl-[ACP] + 4 oxidized [2Fe-2S]-[ferredoxin] + 4 H2O
Comments:
- The enzyme, characterized from the bacterium Teredinibacter turnerae, is specific for decanoyl-[acyl-carrier protein].
- Activity is maximal when decanoate is loaded onto a dedicated acyl-carrier protein (TtuC), which is encoded by a gene in the same operon.
Class: Oxidoreductases (EC 1.-.-.-) > Acting on paired donors, with incorporation or reduction of molecular oxygen. The oxygen incorporated need not be derived from O2 (EC 1.14.-.-) > With oxidation of a pair of donors resulting in the reduction of molecular oxygen to two molecules of water (EC 1.14.19.-)
Rhea reactions: decanoyl-[ACP] + 4 reduced [2Fe-2S]-[ferredoxin] + 2 O2 + 4 H(+) = dec-9-ynoyl-[ACP] + 4 oxidized [2Fe-2S]-[ferredoxin] + 4 H2O (RHEA:65808)
Cofactors recorded on its proteins: Fe(2+) (1)

Swiss-Prot proteins (1 in 1 organisms):
- Teredinibacter turnerae (strain ATCC 39867 / T7901): ttuB (C5BK13)
